An enzyme

Reaction
- S-adenosyl-L-methionine + DNA containing cytosine = S-adenosyl-L-homocysteine + DNA containing 5-methylcytosine

Reactions in KEGG
- S-Adenosyl-L-methionine + DNA <=> S-Adenosyl-L-homocysteine + 5-Methylcytosine in DNA (R00380)
- S-Adenosyl-L-methionine + DNA cytosine <=> S-Adenosyl-L-homocysteine + 5-Methylcytosine in DNA (R04858)

Substrates
- S-adenosyl-L-methionine; DNA containing cytosine

Products
- S-adenosyl-L-homocysteine; DNA containing 5-methylcytosine

Pathways
- Cysteine and methionine metabolism (map00270)
- Metabolic pathways (map01100)

This enzyme is DNA (cytosine-5-)-methyltransferase.
EC 2.1.1.37
Class: Transferases > Transferring one-carbon groups > Methyltransferases
Systematic name: S-adenosyl-L-methionine:DNA (cytosine-5-)-methyltransferase
Also called: EcoRI methylase; DNA 5-cytosine methylase; DNA cytosine C5 methylase; DNA cytosine methylase; DNA methylase (ambiguous); DNA methyltransferase (ambiguous); DNA transmethylase (ambiguous); DNA-cytosine 5-methylase; DNA-cytosine methyltransferase; HpaII methylase; HpaII' methylase; M.BsuRIa; M.BsuRIb; Type II DNA methylase; cytosine 5-methyltransferase; cytosine DNA methylase; cytosine DNA methyltransferase; cytosine-specific DNA methyltransferase; deoxyribonucleate methylase (ambiguous); deoxyribonucleate methyltransferase (ambiguous); deoxyribonucleic (cytosine-5-)-methyltransferase; deoxyribonucleic acid (cytosine-5-)-methyltransferase; deoxyribonucleic acid methylase (ambiguous); deoxyribonucleic acid methyltransferase (ambiguous); deoxyribonucleic acid modification methylase (ambiguous); deoxyribonucleic methylase (ambiguous); methylphosphotriester-DNA methyltransferase (ambiguous); modification methylase (ambiguous); restriction-modification system (ambiguous); site-specific DNA-methyltransferase (cytosine-specific); DNA-(cytosine C5)-methylase

Orthologs
- DNA (cytosine-5)-methyltransferase 1 (DNMT1, dcm, K00558): human DNMT1, DNMT3A, DNMT3B, DNMT3L; Arabidopsis CMT3, CMT1, AT4G08990, MEE57, DMT2, CMT2, MET1; E. coli dcm
- DNA (cytosine-5)-methyltransferase 3B (DNMT3B, K17399): human DNMT3B
- DNA (cytosine-5)-methyltransferase 3 (DNMT3, K17398): human DNMT3A; Arabidopsis DRM2, DRM1, AT5G27650
- Iridoviridae probable DNA (cytosine-5)-methyltransferase (FV3-083R, K26510)

History
- EC 2.1.1.37 created 1972, (EC 2.1.1.73 incorporated 2003), modified 2003

References
- GOLD M and HURWITZ J. THE ENZYMATIC METHYLATION OF RIBONUCLEIC ACID AND DEOXYRIBONUCLEIC ACID. V. PURIFICATION AND PROPERTIES OF THE DEOXYRIBONUCLEIC ACID-METHYLATING ACTIVITY OF ESCHERICHIA COLI. J Biol Chem 239:3858-65 (1964) PMID:14257620
- Kalousek F and Morris NR. The purification and properties of deoxyribonucleic acid methylase from rat spleen. J Biol Chem 244:1157-63 (1969) PMID:4975067
- Roy PH and Weissbach A. DNA methylase from HeLa cell nuclei. Nucleic Acids Res 2:1669-84 (1975) PMID:1187340
- Simon D et al. DNA-methylase from regenerating rat liver: purification and characterisation. Nucleic Acids Res 5:2153-67 (1978) PMID:673848
- Sneider TW et al. S-adenosylmethionine: DNA-cytosine 5-methyltransferase from a Novikoff rat hepatoma cell line. Nucleic Acids Res 2:1685-700 (1975) PMID:171625
- Turnbull JF and Adams RL. DNA methylase: purification from ascites cells and the effect of various DNA substrates on its activity. Nucleic Acids Res 3:677-95 (1976) PMID:131936
- Kessler C and Manta V. Specificity of restriction endonucleases and DNA modification methyltransferases a review (Edition 3). Gene 92:1-248 (1990) PMID:2172084
- Roberts RJ. Restriction enzymes and their isoschizomers. Nucleic Acids Res 18 Suppl:2331-65 (1990) PMID:2159140
- Yuan R. Structure and mechanism of multifunctional restriction endonucleases. Annu Rev Biochem 50:285-319 (1981) PMID:6267988
